Npas4 (MGI:MGI:2664186)
GO-CAM causal activity model. Organism: Mus musculus.

Annotated activities:
- Npas4 has RNA polymerase II cis-regulatory region sequence-specific DNA binding; input Npas4 [direct assay: PMID 14701734]
- Npas4 has RNA polymerase II cis-regulatory region sequence-specific DNA binding; input Dbn1 [direct assay: PMID 14701734]
- Npas4 has RNA polymerase II transcription regulatory region sequence-specific DNA binding [direct assay: PMID 24201284]
- Npas4 acts causally upstream of or within positive regulation of transcription by RNA polymerase II (input Dbn1) [direct assay: PMID 14701734]
- Npas4 acts causally upstream of or within inhibitory postsynaptic potential [mutant phenotype: PMID 24201284]
- Npas4 acts causally upstream of or within cellular response to acid chemical [mutant phenotype: PMID 24201284]
- Npas4 acts causally upstream of or within cellular response to stress [direct assay: PMID 20626564]
- Npas4 acts causally upstream of or within positive regulation of transcription by RNA polymerase II (input Npas4) [direct assay: PMID 14701734]
- Npas4 acts causally upstream of or within cellular response to corticosterone stimulus [direct assay: PMID 20626564]
- Npas4 acts causally upstream of or within positive regulation of DNA-templated transcription [direct assay: PMID 15363889]
- Npas4 has protein binding; input Arnt2 [physical interaction: PMID 27782878]
Other statements:
- Npas4 (located in nucleus) [direct assay: PMID 24201284]
- Npas4 (part of transcription regulator complex) [direct assay: PMID 14701734]